Molecular model depicting the induction and suppression of NFKB activation during VV infection of 293T cells
Poxviral Regulation of the Host NF-κB Response: the Vaccinia Virus M2L Protein Inhibits Induction of NF-κB Activation via an ERK2 Pathway in Virus-Infected Human Embryonic Kidney Cells. Roderick Gedey, et al. J Virol. 2006 Sep;80(17):8676-8685. PMC1563854, F8

Molecular model depicting the induction and suppression of NF-κB activation during VV infection of 293T cells. Our current hypothesis is that MVA infection of 293T cells triggers the phosphorylation of ERK2 via MEK proteins. Next, the IKK complex is targeted by P-ERK2, possibly in conjunction with ERK5, and the activated IKK group in turn phosphorylates IκBα. Consequently, the modified IκBα is degraded, and the released NF-κB is able to migrate but temporarily remains in the nucleus to coordinate the transcription of a variety of host immune response genes. When available, M2L will interfere with MEK-directed phosphorylation of ERK2 and thereby partially inhibit VV-induced NF-κB activity. The remainder of the suppression is likely provided by K1L, which negatively interacts with the component(s) of an ERK2-independent pathway that promotes NF-κB activation.

Candidate Homo sapiens genes, from OCR of the figure and alias matching: CHUK, MAP2K1, MAP2K2, MAPK7, IKBKB, IKBKG, MAPK1, NFKBIA
